Glycan: (Gal)1 (GlcNAc)6 (Man)3
KEGG glycan G01335

Properties:
- Mass: 1885.8
- Composition: (Gal)1 (GlcNAc)6 (Man)3

Cross-references:
- CCSD
- :
- 6662
- 6685
- 19070
- 20603
- 30894
- 44536
- GlyTouCan:
- G54411RI
- JCGGDB:
- JCGG-STR008672
